SHC1 (Homo sapiens): relations recorded in NCI Pathway Interaction Database
The pairs below are inferred automatically from reactions and complexes. Any citations are for those, not for the pair itself.

SHC1 catalyses a step that follows the step catalysed by PIP5K1A [PMID 1374684, 1381348, 1652056, 2466336, 2833705, 7543144 and 163 more]; PIP5K1B [PMID 1374684, 1381348, 1652056, 2466336, 2833705, 7543144 and 166 more]; PIP5K1C [PMID 1374684, 1381348, 1652056, 2466336, 2833705, 7543144 and 166 more]; PITPNA [PMID 1652056, 7982920, 8052307, 9029085, 9307042, 9593664 and 24 more].